A KEGG ortholog group

Reactions catalysed:
4-Guanidinobutanoate + H2O <=> 4-Aminobutanoate + Urea (R01990)

Pathways:
Arginine and proline metabolism (map00330)
Metabolic pathways (map01100)

Functional classification:
Enzymes > 3. Hydrolases > 3.5  Acting on carbon-nitrogen bonds, other than peptide bonds > 3.5.3  In linear amidines > 3.5.3.7  guanidinobutyrase
Enzymes > 3. Hydrolases > 3.5  Acting on carbon-nitrogen bonds, other than peptide bonds > 3.5.3  In linear amidines > 3.5.3.17  guanidinopropionase

This ortholog is taurocyamine/4-guanidinobutanoate/3-guanidinopropanoate hydrolase.
KEGG ortholog K27001
Symbol: GDAH, AGMAT
EC: 3.5.3.-, 3.5.3.7, 3.5.3.17

Genes in model organisms:
Homo sapiens (human): AGMAT
Mus musculus (house mouse): Agmat
Rattus norvegicus (rat): Agmat
Danio rerio (zebrafish): agmat

Cross-references:
GO: 0047971 0047972

References:
Sinn M et al. Guanidino acid hydrolysis by the human enzyme annotated as agmatinase. Sci Rep 12:22088 (2022) doi:10.1038/s41598-022-26655-4
Mistry SK et al. Cloning of human agmatinase. An alternate path for polyamine synthesis induced in liver by hepatitis B virus. Am J Physiol Gastrointest Liver Physiol 282:G375-81 (2002) doi:10.1152/ajpgi.00386.2001
